Natural Metabolites as Modulators of Sensing and Signaling Mechanisms: Unlocking Anti-Ovarian Cancer Potential
Natural Metabolites as Modulators of Sensing and Signaling Mechanisms: Unlocking Anti-Ovarian Cancer Potential. Megha Verma, et al. Biomedicines. 2025 Aug;13(8). PMC12383476, F19

Schematic depiction of phytochemicals targeting distinct signaling pathways in ovarian cancer

Candidate Homo sapiens genes, from OCR of the figure and alias matching: BID, BAD, BAX
